Reaction: beta-ascarylopyranose (MNXM1368263) [side 1] + H(+) (MNXM1) [side 1] + ADP (MNXM40333) [side 1] + phosphate (MNXM9) [side 1] = beta-ascarylopyranose (MNXM1368263) [side 2] + ATP (MNXM3) [side 1] + H2O (WATER) [side 1]
Mass and charge balanced. Transport between compartments.

The same reaction in each source database:
- ModelSEED: H2O [inside] + ATP [inside] + 3,6-dideoxy-L-arabino-hexose [outside] = ADP [inside] + Phosphate [inside] + H+ [inside] + 3,6-dideoxy-L-arabino-hexose [inside]

Names: monosaccharide-transporting ATPase; 3.6.3.17-RXN.ce.metaexp.CPD-9396_CPD-9396; ATP phosphohydrolase (monosaccharide-importing)
EC numbers: 3.6.3.17 (Transferred entry: 7.5.2.8)
Source identifiers: ModelSEED rxn18428
MetaNetX MNXR174750
